hnf1bb (ZFIN:ZDB-GENE-030131-3003)
Organism: Danio rerio
Type: Gene Ontology causal activity model

Annotated activities:
- hnf1bb acts causally upstream of or within anterior/posterior pattern specification involved in pronephros development [genetic interaction: PMID 23160512]